Overly rapid galactose catabolism leads to metabolic overload and bottlenecks
Ongoing resolution of duplicate gene functions shapes the diversification of a metabolic network. Meihua Christina Kuang, et al. eLife. 2016;5:e19027. PMC5089864, F5

The graph shows the metabolite levels and transcript expression for the Leloir pathway, glycolysis, trehalose cycle, glycerol biosynthesis, TCA cycle, and electron transport chain. Purple steps cost ATP or inorganic phosphate (Pi), while green steps generate ATP or Pi. Strains were cultured in SC + 2% galactose. The arrows are color-coded to represent the RNA-Seq gene expression differences of S. uvarum gal80∆ gal80b∆ relative to wild-type at 4 hr (red, up in the mutant; blue, down in the mutant; black, similar to wild-type; mixed colors (e.g. black and blue) indicate that the expression of genes involved in this step differs). The boxes next to each metabolite represent the log2 of the metabolite concentration differences relative to wild-type over time (0.5, 1.5, 3, 5, and 16 hr, respectively). The statistical significance for metabolite levels was assessed using Student’s t-tests (n = 3, p<0.05 with gray reported as not significant). The 1.5 hr to 5 hr time points correspond to the TGA phase, whereas the 16 hr time point corresponds to mid-log phase after recovery from the TGA phase. 1, the sum of the metabolite concentrations of glycerol-3-phosphate and glycerol-2-phosphate, the latter of which is not known to be a major metabolite in Saccharomyces; 2, the sum of the metabolite levels of 3-phosphoglycerate and 2-phosphoglycerate.DOI: http://dx.doi.org/10.7554/eLife.19027.01610.7554/eLife.19027.017Figure 5—source data 1.Differential gene expression between S. uvarum gal80∆ gal80b∆ and wild-type during the TGA phase and at mid-log phase.DOI: http://dx.doi.org/10.7554/eLife.19027.01710.7554/eLife.19027.018Figure 5—source data 2.Mass spectrometry metabolomic results comparing S. uvarum gal80∆ gal80b∆ to wild-type during the TGA phase and mid-log phase.DOI: http://dx.doi.org/10.7554/eLife.19027.018
